# MntR regulon

Organism: Corynebacterium aurimucosum ATCC 700975
Source: RegPrecise 3
Regulator type: Transcription factor
Regulation mode: repressor
Size: 5 genes in 2 operons
Method: comparative genomics reconstruction; positions are relative to the first gene's start codon

Regulated operons:
- mntM-mntN-mntO-mntQ. Site: AAGTTCAATCCATTGAACAT at -51 (score 6.7). Genes: mntM (cauri_0334): Manganese ABC transporter, substrate-binding protein; mntN (cauri_0333): Manganese ABC transporter, ATP-binding protein; mntO (cauri_0332): Manganese ABC transporter, permease protein 2; mntQ (cauri_0331): Manganese ABC transporter, permease protein 2.
- mntR. Site: ATGTTCAATGGATTGAACTT at -76 (score 6.5). Genes: mntR (cauri_0335): Mn-dependent transcriptional regulator MntR, DtxR family.

Biological process: Manganese homeostasis
Effector: Manganese ion, (Mn2+)
Regulator family: DtxR
Regulator locus tag: cauri_0335
Regulog: MntR - Corynebacteriaceae
